# Peptide transport system ATP-binding protein SapF (sapF, b1290, UniProt P0AAH8)

Organism: Escherichia coli K-12 MG1655
General function: protein transport
Specific function: Involved in a peptide intake transport system that plays a role in the resistance to antimicrobial peptides.

## Pathways
Cationic antimicrobial peptide (CAMP) resistance (eco01503)

## Gene Ontology
Function: ATP binding; ATPase activity; peptide transport; plasma membrane; protein transport